Causal activity model. Organism: Danio rerio.

1. xenobiotic transmembrane transporter activity, enabled by slco1d1 [PMID 34182632]

Gene products: slco1d1

Model: transmembrane transporter activity enabled by slco1d1 Drer